Pathway figure: Effects of Ginsenosides on PI3K/AKT signaling pathway
Paper: The effects of Ginsenosides on PI3K/AKT signaling pathway. Soudeh Ghafouri-Fard, et al. Mol Biol Rep. 2022;49(7):6701-6716. PMC9270311, F2
Possible Homo sapiens genes, matched automatically to the figure's text: HMGCR, GSK3B, FOXO1

Caption: Ginsenosides can affect the activity of PI3K/AKT, GSK-3β, and AMPK pathways resulting in decreasing oxidative stress [], inflammation, gluconeogenesis, glucose production, lipid accumulation, as well as insulin resistance []. There are three types of AKT substrates, GSK-3β, FOXO1, and PGC-1α, that could be involved in liver glucose production. The activated PI3K/AKT pathway could participate in insulin metabolism and glucose uptake improvement via translocating GLUTs (glucose transporters, especially GLUT4) to the cell membrane and/or through enhancing glycogen synthesis that happens by phosphorylation of glycogen synthase kinase 3 (GSK-3β) [, ]. On the one hand, FOXO could regulate insulin responsiveness and glucose homeostasis []. Moreover, AMPK could decrease fat and cholesterol synthesis. Ginsenosides can also decrease insulin resistance. In addition, ginsenosides can inhibit ROS production via activating Nrf-2, HO-1, and AKT [–]. They can also inhibit the NF-кB signaling pathway and decrease inflammation via blocking the mRNA expression of pro-inflammatory mediators as well as cytokines, including TNF-α, IL-1β, iNOS, and COX-2 []
